Organism: Homo sapiens
Source: HGNC, mainclass

Members (3):
TAS1R1, TAS1R2, TAS1R3

Category: Taste 1 receptors